RHEA:55112: 4-methyl-3-oxopentanoyl-[ACP] + NADPH + H(+) = (3R)-hydroxy-4-methylpentanoyl-[ACP] + NADP(+)

Left side:
- 4-methyl-3-oxopentanoyl-[ACP]: GENERIC:9940; reactive part O-(S-3-oxo-4-methyl-pentanoylpantetheine-4'-phosphoryl)-L-serine residue (CHEBI:78820)
- NADPH [NADPH(4−)]: CHEBI:57783; formula C21H26N7O17P3, charge -4; SMILES NC(=O)C1=CN([C@@H]2O[C@H](COP(=O)([O-])OP(=O)([O-])OC[C@H]3O[C@@H](n4cnc5c(N)ncnc54)[C@H](OP(=O)([O-])[O-])[C@@H]3O)[C@@H](O)[C@H]2O)C=CC1
- H(+) [hydron]: CHEBI:15378; formula H, charge 1; SMILES [H+]
Right side:
- (3R)-hydroxy-4-methylpentanoyl-[ACP]: GENERIC:14094; reactive part O-(S-3R-hydroxy-4-methylpentanoylpantetheine-4'-phosphoryl)-L-serine residue (CHEBI:78984)
- NADP(+) [NADP(3−)]: CHEBI:58349; formula C21H25N7O17P3, charge -3; SMILES NC(=O)c1ccc[n+]([C@@H]2O[C@H](COP(=O)([O-])OP(=O)([O-])OC[C@H]3O[C@@H](n4cnc5c(N)ncnc54)[C@H](OP(=O)([O-])[O-])[C@@H]3O)[C@@H](O)[C@H]2O)c1
Reaction SMILES (left to right): *N[C@@H](COP(=O)([O-])OCC(C)(C)[C@@H](O)C(=O)NCCC(=O)NCCSC(=O)CC(=O)C(C)C)C(*)=O.NC(=O)C1=CN([C@@H]2O[C@H](COP(=O)([O-])OP(=O)([O-])OC[C@H]3O[C@@H](N4C=NC5=C4N=CN=C5N)[C@H](OP(=O)([O-])[O-])[C@@H]3O)[C@@H](O)[C@H]2O)C=CC1.[H+]>>*N[C@@H](COP(=O)([O-])OCC(C)(C)[C@@H](O)C(=O)NCCC(=O)NCCSC(=O)C[C@H](O)C(C)C)C(*)=O.NC(=O)C1=CC=C[N+]([C@@H]2O[C@H](COP(=O)([O-])OP(=O)([O-])OC[C@H]3O[C@@H](N4C=NC5=C4N=CN=C5N)[C@H](OP(=O)([O-])[O-])[C@@H]3O)[C@@H](O)[C@H]2O)=C1
Status: approved, chemically balanced.

Enzymes curated in Swiss-Prot (1 proteins, 1 organisms):
- Escherichia coli (strain K12): fabG, 3-oxoacyl-[acyl-carrier-protein] reductase FabG (P0AEK2; physiological direction left-to-right; experimental; PMID:10629181)

Literature: PMID:30327559, PMID:10629181
